MNXR164025: reaction in the MetaNetX namespace

Reaction: trans,octacis-decaprenylphospho-beta-D-mannose + a 2-O-(6-O-acyl-alpha-D-mannosyl)-6-O-[alpha-D-mannosyl-(1->2)-alpha-D-mannosyl-(1->6)-alpha-D-mannosyl-(1->6)-alpha-D-mannosyl]-1-phosphatidyl-1D-myo-inositol = trans,octa-cis-decaprenyl phosphate + H(+) + a 2-O-(6-O-acyl-alpha-D-mannosyl)-6-O-[alpha-D-mannosyl-(1->2)-alpha-D-mannosyl-(1->2)-alpha-D-mannosyl-(1->6)-alpha-D-mannosyl-(1->6)-alpha-D-mannosyl]-1-phosphatidyl-1D-myo-inositol
Mass and charge balanced.
EC numbers: 2.4.1.M21

The same reaction in each source database:
- MetaCyc RXN-18683: trans,octacis-decaprenylphospho-beta-D-mannose + a 2-O-(6-O-acyl-alpha-D-mannosyl)-6-O-[alpha-D-mannosyl-(1->2)-alpha-D-mannosyl-(1->6)-alpha-D-mannosyl-(1->6)-alpha-D-mannosyl]-1-phosphatidyl-1D-myo-inositol => a 2-O-(6-O-acyl-alpha-D-mannosyl)-6-O-[alpha-D-mannosyl-(1->2)-alpha-D-mannosyl-(1->2)-alpha-D-mannosyl-(1->6)-alpha-D-mannosyl-(1->6)-alpha-D-mannosyl]-1-phosphatidyl-1D-myo-inositol + trans,octacis-decaprenyl phosphate + H+
